Oxidative stress induces apoptosis in male germ cells through intrinsic and extrinsic pathways
Oxidative Stress‐Related Programmed Cell Death in Male Infertility: Focussing on Ferroptosis. Nafiseh Sanei‐Ataabadi, et al. J Cell Mol Med. 2026 May;30(10). PMC13239397, F2

Oxidative stress induces apoptosis in male germ cells through intrinsic and extrinsic pathways. Testicular ischemia–reperfusion injury triggers endothelial activation and elevated proinflammatory cytokines (INF1α, IL‐1β), which phosphorylate JNK and promote leukocyte infiltration. The resulting increase in ROS activates the mitochondrial apoptotic pathway. In this pathway, an excess of ROS disrupts the mitochondrial membrane, releasing cytochrome c into the cytoplasm. Cytochrome c binds with Apaf‐1, triggering the apoptosome formation and activating caspase‐9. This activation of caspase‐9 initiates the caspase cascade, ultimately leading to apoptosis. Additionally, ROS can activate Trx, leading to its oxidation, detachment from ASK‐1 and subsequent activation of the ASK1 signalosome. ASK1 then triggers the JNK and p38 MAPK pathways, activating the pro‐apoptotic Bax protein and the subsequent mitochondrial pathway. Simultaneously, JNK in germ cells increases ROS and MDA levels while reducing the activities of antioxidant enzymes SOD and CAT. In addition, JNK can promote apoptosis by phosphorylating p53 proteins, which prevents their degradation and stabilises p53 levels. In the extrinsic pathway, ROS accumulation can activate the Fas receptor and FasL ligand, resulting in DISC complex formation, which further activates the caspase cascade. Both the intrinsic and extrinsic pathways converge on caspase 3, ultimately leading to DNA fragmentation and apoptosis

Possible Homo sapiens genes, matched automatically to the figure's text: BAX, FADD, FAS
